MNXR184026: reaction in the MetaNetX namespace

Reaction: H(+) (MNXM1) + NADPH (MNXM738702) + syringaresinol (MNXM83215) = NADP(+) (MNXM5) + 5,5'-dimethoxylariciresinol (MNXM819637)
Mass and charge balanced.
EC numbers: 1.23.1; 1.23.1.-

The same reaction in each source database:
- MetaCyc RXN-19408: 5,5'-dimethoxylariciresinol + NADP+ <= syringaresinol + NADPH + H+
- ModelSEED rxn41396: NADP + Dimethoxylariciresinol = NADPH + H+ + Syringaresinol
